MNXR203009: reaction in the MetaNetX namespace

Reaction: 2 Fe(II)-[cytochrome c] + acetate = 2 Fe(III)-[cytochrome c] + acetaldehyde + H2O
Not balanced or not checked.

The same reaction in each source database:
- Rhea 79343: acetaldehyde + 2 Fe(III)-[cytochrome c] + H2O = 2 Fe(II)-[cytochrome c] + acetate + 3 H(+)
